XMP biosynthesis via salvage pathway in Agrobacterium fabrum (strain C58 / ATCC 33970) (Agrobacterium tumefaciens (strain C58))

Class: Purine metabolism

Sub-pathway: XMP from xanthine
Step 1 of 1: Xanthine-guanine phosphoribosyltransferase, gene gpt (Atu1731), UniProt Q8UEM6, EC 2.4.2.-, 2.4.2.22
  guanine + 5-phospho-alpha-D-ribose 1-diphosphate => GMP + diphosphate [RHEA:25424]
  xanthine + 5-phospho-alpha-D-ribose 1-diphosphate => XMP + diphosphate [RHEA:10800]
  hypoxanthine + 5-phospho-alpha-D-ribose 1-diphosphate => IMP + diphosphate [RHEA:17973]
  Cofactors: Mg(2+)
  Location: Cell inner membrane; Peripheral membrane protein
  Function: Purine salvage pathway enzyme that catalyzes the transfer of the ribosyl-5-phosphate group from 5-phospho-alpha-D-ribose 1-diphosphate (PRPP) to the N9 position of the 6-oxopurines guanine and xanthine to form the corresponding ribonucleotides GMP (guanosine 5'-monophosphate) and XMP (xanthosine 5'-monophosphate), with the release of PPi. To a lesser extent, also acts on hypoxanthine.
  Evidence for the pathway: by sequence model
